Pathway figure: Metabolic pathway of DGAT2 (2.3.1.20) and LPL (3.1.1.34) genes []
Paper: Gene expression profile of intramuscular muscle in Nellore cattle with extreme values of fatty acid. Mariana P. Berton, et al. BMC Genomics. 2016;17:972. PMC5123393, Fig. 3
